RHEA:11396: 5-methyldeoxycytidine-5'-phosphate kinase

Enzyme classification: EC 2.7.4.19, 5-methyldeoxycytidine-5'-phosphate kinase
Equation: 5-methyldeoxycytidine 5'-phosphate + ATP = 5-methyldeoxycytidine diphosphate + ADP
Left side:
- 5-methyldeoxycytidine 5'-phosphate [2'-deoxy-5-methyl-5'-cytidylate(2−)]: CHEBI:57886; formula C10H14N3O7P, charge -2; SMILES Cc1cn([C@H]2C[C@H](O)[C@@H](COP(=O)([O-])[O-])O2)c(=O)nc1N
- ATP [ATP(4−)]: CHEBI:30616; formula C10H12N5O13P3, charge -4; SMILES Nc1ncnc2c1ncn2[C@@H]1O[C@H](COP(=O)([O-])OP(=O)([O-])OP(=O)([O-])[O-])[C@@H](O)[C@H]1O
Right side:
- 5-methyldeoxycytidine diphosphate [5-methyldeoxycytidine 5'-diphosphate(3−)]: CHEBI:58541; formula C10H14N3O10P2, charge -3; SMILES Cc1cn([C@H]2C[C@H](O)[C@@H](COP(=O)([O-])OP(=O)([O-])[O-])O2)c(=O)nc1N
- ADP [ADP(3−)]: CHEBI:456216; formula C10H12N5O10P2, charge -3; SMILES Nc1ncnc2c1ncn2[C@@H]1O[C@H](COP(=O)([O-])OP(=O)([O-])[O-])[C@@H](O)[C@H]1O
Reaction SMILES (left to right): CC1=CN([C@H]2C[C@H](O)[C@@H](COP(=O)([O-])[O-])O2)C(=O)N=C1N.NC1=NC=NC2=C1N=CN2[C@@H]1O[C@H](COP(=O)([O-])OP(=O)([O-])OP(=O)([O-])[O-])[C@@H](O)[C@H]1O>>CC1=CN([C@H]2C[C@H](O)[C@@H](COP(=O)([O-])OP(=O)([O-])[O-])O2)C(=O)N=C1N.NC1=NC=NC2=C1N=CN2[C@@H]1O[C@H](COP(=O)([O-])OP(=O)([O-])[O-])[C@@H](O)[C@H]1O
Status: approved, chemically balanced.
Gene Ontology function: GO:0047336 5-methyldeoxycytidine-5'-phosphate kinase activity
Cross-references: MetaCyc 2.7.4.19-RXN; KEGG R04235

Literature: PMID:7082669
